Thiobarbituric Acid Reactive Substances
Drosophila melanogaster, Comparative Toxicogenomics Database, MeSH D017392

Effects on cell and tissue processes:
- [imidacloprid affects lipid catabolic process] which results in increased abundance of Thiobarbituric Acid Reactive Substances, in Head (PMID 34000340)
- [1-Methyl-4-phenyl-1,2,3,6-tetrahydropyridine results in increased lipid oxidation] which results in increased abundance of Thiobarbituric Acid Reactive Substances, in Body Regions (PMID 38423185)
- hesperetin inhibits the reaction [[1-Methyl-4-phenyl-1,2,3,6-tetrahydropyridine results in increased lipid oxidation] which results in increased abundance of Thiobarbituric Acid Reactive Substances], in Body Regions (PMID 38423185)
- Hesperidin inhibits the reaction [[1-Methyl-4-phenyl-1,2,3,6-tetrahydropyridine results in increased lipid oxidation] which results in increased abundance of Thiobarbituric Acid Reactive Substances], in Body Regions (PMID 38423185)
- Levodopa affects the reaction [[1-Methyl-4-phenyl-1,2,3,6-tetrahydropyridine results in increased lipid oxidation] which results in increased abundance of Thiobarbituric Acid Reactive Substances], in Body Regions (PMID 38423185)
